Organism: Homo sapiens
Source: TRRUST v2
Content: regulatory links found by sentence-based text mining and checked by hand

Activated targets (10):
- FOS (Fos proto-oncogene, AP-1 transcription factor subunit): PMID 10742173, 9734357, 11846562, 2200737, 2493627
- FOSL1 (FOS like 1, AP-1 transcription factor subunit): PMID 15806162
- MMP14 (matrix metallopeptidase 14): PMID 12654640
- MMP2 (matrix metallopeptidase 2): PMID 12654640
- PLAU (plasminogen activator, urokinase): PMID 15514113
- PLG (plasminogen): PMID 15514113
- SAMD4A (sterile alpha motif domain containing 4A): PMID 16814806
- SMN1 (survival of motor neuron 1, telomeric): PMID 15550677
- TAGLN (transgelin): PMID 14970199
- UBE2S (ubiquitin conjugating enzyme E2 S): PMID 18780286

Repressed targets (2):
- CREB1 (cAMP responsive element binding protein 1): PMID 1531519
- SERPINE1 (serpin family E member 1): PMID 15514113

Targets, direction not stated (13):
- PRRX1 (paired related homeobox 1): PMID 18604245
- MMP9 (matrix metallopeptidase 9): PMID 19724058
- HMGXB4 (HMG-box containing 4): PMID 20511232
- KPNB1 (karyopherin subunit beta 1): PMID 21131446
- FHL2 (four and a half LIM domains 2): PMID 22456196
- LMO7 (LIM domain 7): PMID 21670154
- KPNA1 (karyopherin subunit alpha 1): PMID 21131446
- CFTR (CF transmembrane conductance regulator): PMID 16170155
- ACTA1 (actin alpha 1, skeletal muscle): PMID 15623502
- DMD (dystrophin): PMID 9032300
- MCL1 (MCL1 apoptosis regulator, BCL2 family member): PMID 9880563
- MYL9 (myosin light chain 9): PMID 19724058
- FXN (frataxin): PMID 20808827

Transcription factor: SRF (serum response factor)
